EC 3.4.21.71: pancreatic elastase II

Class: Hydrolases (EC 3.-.-.-) > Acting on peptide bonds (peptidases) (EC 3.4.-.-) > Serine endopeptidases (EC 3.4.21.-)
Reaction catalysed:
- Preferential cleavage: Leu-|-Xaa, Met-|-Xaa and Phe-|-Xaa. Hydrolyzes elastin
Comments:
- Formed by activation of proelastase II from mammalian pancreas by trypsin.
- Usually, only one of the pancreatic elastases (see also EC 3.4.21.36) is expressed in a given species; human pancreatic elastase is of type II.
- Belongs to peptidase family S1.

Swiss-Prot proteins (6 in 5 organisms):
- Bos taurus (Bovine): CELA2A (Q29461)
- Homo sapiens (Human): CELA2A (P08217), CELA2B (P08218)
- Mus musculus (Mouse): Cela2a (P05208)
- Rattus norvegicus (Rat): Cela2a (P00774)
- Sus scrofa (Pig): CELA2A (P08419)
